Pathway figure: Poly(ADP‐ribose) polymerase (PARP) inhibitor‐induced cell fate through double‐strand break (DSB) repair pathway choice
Paper: Crosstalk of DNA double‐strand break repair pathways in poly(ADP‐ribose) polymerase inhibitor treatment of breast cancer susceptibility gene 1/2‐mutated cancer. Shigeaki Sunada, et al. Cancer Sci. 2018 Apr;109(4):893-899. PMC5891174, F1

Caption: Poly(ADP‐ribose) polymerase (PARP) inhibitor‐induced cell fate through double‐strand break (DSB) repair pathway choice. Single‐ended DSB (seDSB) is generated after PARP inhibitor‐induced DNA replication fork collapse during S phase. The DSB end protected by the p53‐binding protein 1/Rap1‐interacting factor 1 (53BP1‐RIF1) complex is repaired by error‐prone non‐homologous end joining (NHEJ) pathway causing cell death. In contrast, the DSB end released by breast cancer susceptibility gene 1/C‐terminal‐binding protein interacting protein (BRCA1‐CtIP) interaction is resected, leading to the homologous recombination (HR) pathway, resulting in cell survival
